A human disease entry

## Genes
  MVK (mevalonate kinase)

This disease is Disseminated superficial actinic porokeratosis (DSAP).
KEGG disease H00791
Category: Congenital malformation

Porokeratosis is a disorder of keratinization characterized by atrophic patches surrounded by a ridge of keratin called cornoid lamella. Disseminated superficial actinic porokeratosis (DSAP) is the most common form of porokeratosis. It is induced by exposure to ultraviolet light and usually appears during the third or fourth decade.

## Parent group
  Porokeratosis

## Classification
  Human diseases in ICD-11 classification > 14 Diseases of the skin > Skin disorders involving specific cutaneous structures > Disorders of the epidermis and epidermal appendages > Disorders of epidermal keratinisation > ED52  Porokeratoses

## Cross-references
  ICD-11: ED52
  MeSH: D017499
  OMIM: 175900

## References
  Sertznig P et al. Porokeratosis: present concepts. J Eur Acad Dermatol Venereol 26:404-12 (2012) doi:10.1111/j.1468-3083.2011.04275.x
  Shumack SP and Commens CA. Disseminated superficial actinic porokeratosis: a clinical study. J Am Acad Dermatol 20:1015-22 (1989) PMID:2754051
  Kawara S et al. Disseminated superficial actinic porokeratosis in a patient undergoing treatment with long-term narrowband ultraviolet B for psoriasis. J Dermatol 38:585-7 (2011) doi:10.1111/j.1346-8138.2010.01099.x
  Murase J and Gilliam AC. Disseminated superficial actinic porokeratosis co-existing with linear and verrucous porokeratosis in an elderly woman: Update on the genetics and clinical expression of porokeratosis. J Am Acad Dermatol 63:886-91 (2010) doi:10.1016/j.jaad.2009.07.038
  Cao HM et al. Identification of a locus (DSP2) for disseminated superficial porokeratosis at chromosome 12q21.2-24.21. Clin Exp Dermatol 37:672-6 (2012) doi:10.1111/j.1365-2230.2012.04380.x
  Zhang SQ et al. Exome sequencing identifies MVK mutations in disseminated superficial actinic porokeratosis. Nat Genet 44:1156-60 (2012) PMID:22983302 [MVK]
